Atp5mc3 (MGI:MGI:2442035)
GO-CAM causal activity model. Organism: Mus musculus.

Other statements:
- Atp5mc3 (located in mitochondrion) [PMID 18614015]